MNXR162136: Phospholipase D (14:0/18:3(9Z,12Z,15Z)) (phosphatidylcholine)

Reaction: 1-tetradecanoyl-2-9,12,15-octadecatrienoyl-sn-glycerol-3-phosphate + choline = Phosphatidylcholine(14:0/18:3(9Z,12Z,15Z)) + H2O
Not balanced or not checked.
Compounds:
- 1-tetradecanoyl-2-9,12,15-octadecatrienoyl-sn-glycerol-3-phosphate (MNXM1093519; biggM:pa140183n3)
- choline (MNXM90; chebi:15354), C5H14NO, charge 1, SMILES C[N+](C)(C)CCO
- Phosphatidylcholine(14:0/18:3(9Z,12Z,15Z)) (MNXM1093708; biggM:pc140183n3)
- H2O (WATER; mnx:WATER), H2O, charge 0, SMILES [H]O[H]

The same reaction in each source database:
- BiGG PLDPC_MYRS_ALNA_c (Phospholipase D (14:0/18:3(9Z,12Z,15Z)) (phosphatidylcholine)): Choline C5H14NO + H+ + 1-tetradecanoyl-2-9,12,15-octadecatrienoyl-sn-glycerol-3-phosphate = H2O H2O + Phosphatidylcholine(14:0/18:3(9Z,12Z,15Z))
